MNXR156156: Endotoxin Synthesis phosphotransferase n C18 1

Reaction: KDO 2 lipid A (MNXM1093281) + 1,2-dioctadec-11-enoyl-sn-glycerol 3-phosphate (MNXM90511) = KDO 2 lipid A with 1 diphosphate (MNXM1093283) + 1,2-Diacyl-sn-glycerol (dioctadec-11-enoyl, n-C18:1) (MNXM3775)
Not balanced or not checked.
Compounds:
- KDO 2 lipid A (MNXM1093281; biggM:lipaA)
- 1,2-dioctadec-11-enoyl-sn-glycerol 3-phosphate (MNXM90511; biggM:pa181), C39H72O8P, charge -1, SMILES CCCCCCC=CCCCCCCCCCC(=O)OCC(COP(=O)([O-])O)OC(=O)CCCCCCCCCC=CCCCCCC
- KDO 2 lipid A with 1 diphosphate (MNXM1093283; biggM:lipaF)
- 1,2-Diacyl-sn-glycerol (dioctadec-11-enoyl, n-C18:1) (MNXM3775; biggM:12dgr181), C39H72O5, charge 0, SMILES CCCCCCC=CCCCCCCCCCC(=O)OCC(CO)OC(=O)CCCCCCCCCC=CCCCCCC

The same reaction in each source database:
- BiGG EDTXSF181 (Endotoxin Synthesis phosphotransferase n C18 1): 1,2-Diacyl-sn-glycerol (dioctadec-11-enoyl, n-C18:1) + KDO 2  lipid  A  with 1 diphosphate C110H196N2O42P3 = 1,2-dioctadec-11-enoyl-sn-glycerol 3-phosphate + KDO 2  lipid  A  C110H196N2O39P2
